EIF2C2: innate immunity interactions
Curated in InnateDB. Organism: Homo sapiens.

EIF2C2 physically associates with CDKN1A promoter (physical association; CDKN1A DNA). chromatin immunoprecipitation assay, epithelial cell, prostate adenocarcinoma cell line, PMID 23035981